Organism: Gossypium hirsutum
Source: GreenCells
Tissue: ovule

Markers from single-cell data (mRNA) (1030):
- evm.TU.Gh_A10G2323
- evm.TU.Gh_D10G1145
- evm.TU.Gh_A05G0921
- evm.TU.Gh_D13G1086
- evm.TU.Gh_A06G1367
- evm.TU.Gh_D09G1152
- evm.TU.Gh_A09G1148
- evm.TU.Gh_D11G0639
- evm.TU.Gh_A10G2273
- evm.TU.Gh_A05G1347
- evm.TU.Gh_A03G1142
- evm.TU.Gh_A01G1360
- evm.TU.Gh_D06G1169
- evm.TU.Gh_D04G0209
- evm.TU.Gh_A07G0436
- evm.TU.Gh_A07G2241
- evm.TU.Gh_D05G1514
- evm.TU.Gh_Sca009545G02
- evm.TU.Gh_A03G0838
- evm.TU.Gh_D05G1820
- evm.TU.Gh_D10G0552
- evm.TU.Gh_D08G2646
- evm.TU.Gh_D10G1652
- evm.TU.Gh_D08G2125
- evm.TU.Gh_D05G0508
- evm.TU.Gh_D04G0443
- evm.TU.Gh_A13G0804
- evm.TU.Gh_A06G0022
- evm.TU.Gh_A08G2083
- evm.TU.Gh_D12G1863
- evm.TU.Gh_A10G0077
- evm.TU.Gh_A06G1094
- evm.TU.Gh_A10G2254
- evm.TU.Gh_A03G1143
- evm.TU.Gh_D07G2461
- evm.TU.Gh_A05G0391
- evm.TU.Gh_D10G2150
- evm.TU.Gh_A11G0556
- evm.TU.Gh_D07G1374
- evm.TU.Gh_D02G1172
- evm.TU.Gh_A05G3652
- evm.TU.Gh_D05G1294
- evm.TU.Gh_D01G1505
- evm.TU.Gh_A13G1813
- evm.TU.Gh_A01G1283
- evm.TU.Gh_D05G0526
- evm.TU.Gh_A05G3828
- evm.TU.Gh_D06G1709
- evm.TU.Gh_D09G1856
- evm.TU.Gh_A05G3376
- evm.TU.Gh_D09G2216
- evm.TU.Gh_A11G1074
- evm.TU.Gh_A13G1570
- evm.TU.Gh_A08G1491
- evm.TU.Gh_A10G0567
- evm.TU.Gh_D11G1144
- evm.TU.Gh_A08G0720
- evm.TU.Gh_A08G1938
- evm.TU.Gh_D08G2303
- evm.TU.Gh_A10G2282
- evm.TU.Gh_D08G2174
- evm.TU.Gh_A05G1329
- evm.TU.Gh_D04G0942
- evm.TU.Gh_A10G2324
- evm.TU.Gh_A08G1721
- evm.TU.Gh_D10G0607
- evm.TU.Gh_A13G0689
- evm.TU.Gh_A05G0507
- evm.TU.Gh_A11G1985
- evm.TU.Gh_A08G0104
- evm.TU.Gh_A03G1240
- evm.TU.Gh_D05G3566
- evm.TU.Gh_A05G3996
- evm.TU.Gh_A02G1537
- evm.TU.Gh_D08G2071
- evm.TU.Gh_A09G1473
- evm.TU.Gh_A05G1124
- evm.TU.Gh_A10G1960
- evm.TU.Gh_A07G1181
- evm.TU.Gh_A07G0902
- evm.TU.Gh_D10G1143
- evm.TU.Gh_D11G1562
- evm.TU.Gh_A02G1726
- evm.TU.Gh_D07G2006
- evm.TU.Gh_A05G3548
- evm.TU.Gh_D06G1344
- evm.TU.Gh_D09G1140
- evm.TU.Gh_A09G2394
- evm.TU.Gh_A05G2140
- evm.TU.Gh_A01G1563
- evm.TU.Gh_A13G1967
- evm.TU.Gh_A11G2485
- evm.TU.Gh_D04G1554
- evm.TU.Gh_D08G0148
- evm.TU.Gh_D04G0335
- evm.TU.Gh_D11G2806
- evm.TU.Gh_D13G1884
- evm.TU.Gh_D03G1817
- evm.TU.Gh_D10G2242
- evm.TU.Gh_A05G3272
- evm.TU.Gh_D04G1901
- evm.TU.Gh_D06G2306
- evm.TU.Gh_D09G0952
- evm.TU.Gh_Sca009545G01
- evm.TU.Gh_D08G0870
- evm.TU.Gh_A07G0788
- evm.TU.Gh_A11G1413
- evm.TU.Gh_A05G0660
- evm.TU.Gh_D06G2392
- evm.TU.Gh_D10G0307
- evm.TU.Gh_A10G1331
- evm.TU.Gh_D13G1893
- evm.TU.Gh_D05G0805
- evm.TU.Gh_A09G0558
- evm.TU.Gh_D01G1776
- evm.TU.Gh_D03G1200
- evm.TU.Gh_D11G2438
- evm.TU.Gh_A03G2065
- evm.TU.Gh_A07G0991
- evm.TU.Gh_A04G0886
- evm.TU.Gh_D08G1829
- evm.TU.Gh_A08G2514
- evm.TU.Gh_D09G1463
- evm.TU.Gh_A12G1968
- evm.TU.Gh_D04G1624
- evm.TU.Gh_A11G0371
- evm.TU.Gh_A01G0274
- evm.TU.Gh_D02G0391
- evm.TU.Gh_A12G1876
- evm.TU.Gh_D01G1810
- evm.TU.Gh_A05G3577
- evm.TU.Gh_D12G2147
- evm.TU.Gh_D09G1328
- evm.TU.Gh_D07G1069
- evm.TU.Gh_A13G1684
- evm.TU.Gh_A07G2230
- evm.TU.Gh_A08G0432
- evm.TU.Gh_D01G0286
- evm.TU.Gh_A11G0879
- evm.TU.Gh_D12G2052
- evm.TU.Gh_D13G2029
- evm.TU.Gh_D08G0520
- evm.TU.Gh_A03G0786
- evm.TU.Gh_D02G0700
- evm.TU.Gh_D07G2220
- evm.TU.Gh_Sca013559G01
- evm.TU.Gh_A06G1157
- evm.TU.Gh_D07G2463
- evm.TU.Gh_A10G1099
- evm.TU.Gh_A05G2317
- evm.TU.Gh_D09G0556
- evm.TU.Gh_D10G1166
- evm.TU.Gh_A11G0100
- evm.TU.Gh_D12G0264
- evm.TU.Gh_A06G0030
- evm.TU.Gh_A01G2073
- evm.TU.Gh_A05G0205
- evm.TU.Gh_A05G1487
- evm.TU.Gh_A13G1550
- evm.TU.Gh_D07G2462
- evm.TU.Gh_D09G0986
- evm.TU.Gh_D03G1802
- evm.TU.Gh_D03G0811
- evm.TU.Gh_A01G1988
- evm.TU.Gh_A09G1372
- evm.TU.Gh_A06G0619
- evm.TU.Gh_A01G0714
- evm.TU.Gh_D11G0104
- evm.TU.Gh_D05G0728
- evm.TU.Gh_D13G2138
- evm.TU.Gh_A09G1420
- evm.TU.Gh_A02G0414
- evm.TU.Gh_A09G0853
- evm.TU.Gh_D05G1668
- evm.TU.Gh_A02G0647
- evm.TU.Gh_A06G0276
- evm.TU.Gh_D09G1613
- evm.TU.Gh_D10G1182
- evm.TU.Gh_D12G2630
- evm.TU.Gh_D08G1066
- evm.TU.Gh_A13G1144
- evm.TU.Gh_A09G2186
- evm.TU.Gh_A11G0494
- evm.TU.Gh_A04G1274
- evm.TU.Gh_A11G0449
- evm.TU.Gh_D02G1620
- evm.TU.Gh_A09G1674
- evm.TU.Gh_A10G0372
- evm.TU.Gh_D09G1281
- evm.TU.Gh_A06G1247
- evm.TU.Gh_D06G2283
- evm.TU.Gh_D09G1428
- evm.TU.Gh_A08G0877
- evm.TU.Gh_A08G0348
- evm.TU.Gh_A11G2130
- evm.TU.Gh_A02G0477
- evm.TU.Gh_A07G0548
- evm.TU.Gh_D02G1993
- evm.TU.Gh_D01G1201
- evm.TU.Gh_A11G1299
- evm.TU.Gh_D08G0956
- evm.TU.Gh_D10G1409
- evm.TU.Gh_D09G1949
- evm.TU.Gh_D08G1542
- evm.TU.Gh_A12G1735
- evm.TU.Gh_D09G0286
- evm.TU.Gh_A05G0597
- evm.TU.Gh_D10G0381
- evm.TU.Gh_A02G0785
- evm.TU.Gh_A11G1951
- evm.TU.Gh_D11G1447
- evm.TU.Gh_D04G1117
- evm.TU.Gh_A11G2448
- evm.TU.Gh_A11G3137
- evm.TU.Gh_D12G2521
- evm.TU.Gh_A13G0412
- evm.TU.Gh_A09G1210
- evm.TU.Gh_A11G0248
- evm.TU.Gh_D13G1864
- evm.TU.Gh_A01G0783
- evm.TU.Gh_D02G0168
- evm.TU.Gh_D07G0297
- evm.TU.Gh_D06G2284
- evm.TU.Gh_A11G1883
- evm.TU.Gh_A12G0174
- evm.TU.Gh_D05G2639
- evm.TU.Gh_A09G1609
- evm.TU.Gh_A01G1856
- evm.TU.Gh_D04G1388
- evm.TU.Gh_D09G1769
- evm.TU.Gh_A05G2374
- evm.TU.Gh_D12G0690
- evm.TU.Gh_A07G1643
- evm.TU.Gh_D10G1895
- evm.TU.Gh_D11G1605
- evm.TU.Gh_A10G0807
- evm.TU.Gh_D10G1212
- evm.TU.Gh_A01G1656
- evm.TU.Gh_D08G0607
- evm.TU.Gh_D01G1573
- evm.TU.Gh_D01G1119
- evm.TU.Gh_A11G3076
- evm.TU.Gh_D05G0927
- evm.TU.Gh_D07G1599
- evm.TU.Gh_D07G1504
- evm.TU.Gh_A07G2165
- evm.TU.Gh_A12G1182
- evm.TU.Gh_A13G1555
- evm.TU.Gh_A09G1121
- evm.TU.Gh_D07G0939
- evm.TU.Gh_D09G1125
- evm.TU.Gh_D03G1138
- evm.TU.Gh_A12G1172
- evm.TU.Gh_D09G1581
- evm.TU.Gh_D13G2308
- evm.TU.Gh_D04G1574
- evm.TU.Gh_D04G1792
- evm.TU.Gh_D13G1319
- evm.TU.Gh_A03G0815
- evm.TU.Gh_D12G1292
- evm.TU.Gh_D08G1067
- evm.TU.Gh_A01G1803
- evm.TU.Gh_D05G2260
- evm.TU.Gh_A04G0464
- evm.TU.Gh_A11G0171
- evm.TU.Gh_A10G0476
- evm.TU.Gh_D11G2765
- evm.TU.Gh_D07G2136
- evm.TU.Gh_D07G1865
- evm.TU.Gh_A13G0516
- evm.TU.Gh_A05G0203
- evm.TU.Gh_D02G0691
- evm.TU.Gh_D11G0572
- evm.TU.Gh_D04G0452
- evm.TU.Gh_A06G0426
- evm.TU.Gh_A09G0246
- evm.TU.Gh_A07G1801
- evm.TU.Gh_A05G0536
- evm.TU.Gh_A11G3130
- evm.TU.Gh_D08G2471
- evm.TU.Gh_D10G0380
- evm.TU.Gh_D07G2261
- evm.TU.Gh_A03G0588
- evm.TU.Gh_D13G1427
- evm.TU.Gh_A10G1882
- evm.TU.Gh_A11G1225
- evm.TU.Gh_A11G0174
- evm.TU.Gh_D11G0262
- evm.TU.Gh_D07G1716
- evm.TU.Gh_D09G1818
- evm.TU.Gh_D06G2044
- evm.TU.Gh_A09G2417
- evm.TU.Gh_D05G0670
- evm.TU.Gh_D05G2827
- evm.TU.Gh_D09G0486
- evm.TU.Gh_D01G1467
- evm.TU.Gh_D12G0177
- evm.TU.Gh_A10G1329
- evm.TU.Gh_A09G2040
- evm.TU.Gh_A09G0715
- evm.TU.Gh_A12G0676
- evm.TU.Gh_D10G1490
- evm.TU.Gh_D09G1399
- evm.TU.Gh_D05G0817
- evm.TU.Gh_A13G1056
- evm.TU.Gh_A04G1180
- evm.TU.Gh_D01G2043
- evm.TU.Gh_A12G1517
- evm.TU.Gh_D09G1573
- evm.TU.Gh_D08G0552
- evm.TU.Gh_Sca159309G01
- evm.TU.Gh_A08G2101
- evm.TU.Gh_A07G0430
- evm.TU.Gh_A06G0031
- evm.TU.Gh_A01G1320
- evm.TU.Gh_A10G2063
- evm.TU.Gh_A12G1933
- evm.TU.Gh_D01G2248
- evm.TU.Gh_A02G0951
- evm.TU.Gh_D05G0849
- evm.TU.Gh_D11G2643
- evm.TU.Gh_D01G1546
- evm.TU.Gh_A13G1624
- evm.TU.Gh_D12G1640
- evm.TU.Gh_A08G0494
- evm.TU.Gh_A09G1289
- evm.TU.Gh_A07G0875
- evm.TU.Gh_A08G1859
- evm.TU.Gh_D12G2544
- evm.TU.Gh_A08G1261
- evm.TU.Gh_D10G1850
- evm.TU.Gh_A10G1295
- evm.TU.Gh_A10G1019
- evm.TU.Gh_D01G1905
- evm.TU.Gh_A13G1725
- evm.TU.Gh_A01G0724
- evm.TU.Gh_D12G0632
- evm.TU.Gh_D01G0044
- evm.TU.Gh_A08G1348
- evm.TU.Gh_A08G0689
- evm.TU.Gh_D13G1985
- evm.TU.Gh_A10G1593
- evm.TU.Gh_A07G0399
- evm.TU.Gh_A08G0220
- evm.TU.Gh_A05G2551
- evm.TU.Gh_A09G0549
- evm.TU.Gh_A01G1933
- evm.TU.Gh_D07G0493
- evm.TU.Gh_D07G1519
- evm.TU.Gh_D07G2396
- evm.TU.Gh_D07G0615
- evm.TU.Gh_A05G1497
- evm.TU.Gh_D10G0661
- evm.TU.Gh_A05G2525
- evm.TU.Gh_A11G0334
- evm.TU.Gh_D08G0300
- evm.TU.Gh_D12G1870
- evm.TU.Gh_A11G0153
- evm.TU.Gh_D07G0603
- evm.TU.Gh_D07G1177
- evm.TU.Gh_A06G0616
- evm.TU.Gh_A07G1513
- evm.TU.Gh_A11G0298
- evm.TU.Gh_D09G2393
- evm.TU.Gh_D01G0848
- evm.TU.Gh_D10G0873
- evm.TU.Gh_A07G2267
- evm.TU.Gh_A10G0483
- evm.TU.Gh_A10G0373
- evm.TU.Gh_A03G0604
- evm.TU.Gh_A11G1212
- evm.TU.Gh_A08G0516
- evm.TU.Gh_A12G1183
- evm.TU.Gh_D04G0863
- evm.TU.Gh_A13G2325
- evm.TU.Gh_D08G1156
- evm.TU.Gh_A05G4018
- evm.TU.Gh_D11G1120
- evm.TU.Gh_A10G0716
- evm.TU.Gh_D03G1778
- evm.TU.Gh_A08G0303
- evm.TU.Gh_D03G0257
- evm.TU.Gh_D05G3790
- evm.TU.Gh_A09G1953
- evm.TU.Gh_D05G0532
- evm.TU.Gh_A09G0846
- evm.TU.Gh_A05G3942
- evm.TU.Gh_A03G1890
- evm.TU.Gh_A03G1311
- evm.TU.Gh_A01G1126
- evm.TU.Gh_D05G2841
- evm.TU.Gh_D05G0034
- evm.TU.Gh_A05G0150
- evm.TU.Gh_D06G0698
- evm.TU.Gh_A02G0937
- evm.TU.Gh_D04G1110
- evm.TU.Gh_D09G1072
- evm.TU.Gh_D11G2024
- evm.TU.Gh_A13G1317
- evm.TU.Gh_A12G1188
- evm.TU.Gh_A10G0918
- evm.TU.Gh_D06G2337
- evm.TU.Gh_A11G1308
- evm.TU.Gh_A02G0326
- evm.TU.Gh_A08G1462
- evm.TU.Gh_A08G0467
- evm.TU.Gh_A02G0393
- evm.TU.Gh_D10G0855
- evm.TU.Gh_D09G1036
- evm.TU.Gh_A01G2139
- evm.TU.Gh_A09G1231
- evm.TU.Gh_Sca034072G01
- evm.TU.Gh_D12G2452
- evm.TU.Gh_A01G1072
- evm.TU.Gh_D08G1346
- evm.TU.Gh_D01G0809
- evm.TU.Gh_A01G1776
- evm.TU.Gh_A07G0135
- evm.TU.Gh_A11G1034
- evm.TU.Gh_A11G3118
- evm.TU.Gh_A05G0890
- evm.TU.Gh_D13G0985
- evm.TU.Gh_D02G0446
- evm.TU.Gh_A07G0616
- evm.TU.Gh_D08G1793
- evm.TU.Gh_A09G1010
- evm.TU.Gh_D13G0615
- evm.TU.Gh_A08G0165
- evm.TU.Gh_A01G1125
- evm.TU.Gh_D06G1572
- evm.TU.Gh_D12G0492
- evm.TU.Gh_A05G1110
- evm.TU.Gh_D12G2371
- evm.TU.Gh_A05G0671
- evm.TU.Gh_D04G0937
- evm.TU.Gh_A11G1448
- evm.TU.Gh_A01G0043
- evm.TU.Gh_A02G1032
- evm.TU.Gh_A11G1042
- evm.TU.Gh_A13G2099
- evm.TU.Gh_A13G0897
- evm.TU.Gh_A01G2124
- evm.TU.Gh_D05G0752
- evm.TU.Gh_D11G0330
- evm.TU.Gh_Sca004952G05
- evm.TU.Gh_D09G2158
- evm.TU.Gh_D12G1171
- evm.TU.Gh_D08G1758
- evm.TU.Gh_D11G2745
- evm.TU.Gh_A02G0344
- evm.TU.Gh_A08G0269
- evm.TU.Gh_A10G0894
- evm.TU.Gh_A02G1166
- evm.TU.Gh_D03G0872
- evm.TU.Gh_D13G1183
- evm.TU.Gh_D05G2177
- evm.TU.Gh_A12G2092
- evm.TU.Gh_A09G0479
- evm.TU.Gh_D05G0333
- evm.TU.Gh_D02G2194
- evm.TU.Gh_D12G1342
- evm.TU.Gh_D11G0402
- evm.TU.Gh_A10G1276
- evm.TU.Gh_D13G0409
- evm.TU.Gh_A09G0569
- evm.TU.Gh_A01G2143
- evm.TU.Gh_D12G2761
- evm.TU.Gh_D01G2102
- evm.TU.Gh_A05G0266
- evm.TU.Gh_A12G2584
- evm.TU.Gh_D05G0282
- evm.TU.Gh_A03G1654
- evm.TU.Gh_D08G0224
- evm.TU.Gh_A07G2048
- evm.TU.Gh_A02G0048
- evm.TU.Gh_A02G1231
- evm.TU.Gh_A12G1102
- evm.TU.Gh_A04G1482
- evm.TU.Gh_D04G0943
- evm.TU.Gh_D09G1295
- evm.TU.Gh_D02G1521
- evm.TU.Gh_A13G0364
- evm.TU.Gh_D08G0998
- evm.TU.Gh_A09G2188
- evm.TU.Gh_A08G0042
- evm.TU.Gh_A09G1014
- evm.TU.Gh_A09G1232
- evm.TU.Gh_D02G2420
- evm.TU.Gh_A05G2744
- evm.TU.Gh_A10G1907
- evm.TU.Gh_A12G1219
- evm.TU.Gh_A06G1669
- evm.TU.Gh_A07G2196
- evm.TU.Gh_D11G1589
- evm.TU.Gh_Sca008743G01
- evm.TU.Gh_A09G1318
- evm.TU.Gh_A11G1290
- evm.TU.Gh_A06G2026
- evm.TU.Gh_A09G2512
- evm.TU.Gh_D09G2112
- evm.TU.Gh_A04G0653
- evm.TU.Gh_D04G1308
- evm.TU.Gh_D13G1063
- evm.TU.Gh_D02G2029
- evm.TU.Gh_A11G2039
- evm.TU.Gh_D04G0635
- evm.TU.Gh_D13G2501
- evm.TU.Gh_D08G0804
- evm.TU.Gh_D08G2410
- evm.TU.Gh_D07G0683
- evm.TU.Gh_D07G0898
- evm.TU.Gh_D09G1217
- evm.TU.Gh_D07G0895
- evm.TU.Gh_A05G0403
- evm.TU.Gh_D10G2041
- evm.TU.Gh_A09G1211
- evm.TU.Gh_A01G1861
- evm.TU.Gh_D03G0094
- evm.TU.Gh_A11G1628
- evm.TU.Gh_D09G0433
- evm.TU.Gh_D12G1746
- evm.TU.Gh_D04G0598
- evm.TU.Gh_D11G1182
- evm.TU.Gh_A10G0603
- evm.TU.Gh_A05G0414
- evm.TU.Gh_D08G1267
- evm.TU.Gh_A04G1077
- evm.TU.Gh_A08G1254
- evm.TU.Gh_D11G3257
- evm.TU.Gh_D09G0145
- evm.TU.Gh_A09G1598
- evm.TU.Gh_A07G1224
- evm.TU.Gh_D07G0812
- evm.TU.Gh_D11G1372
- evm.TU.Gh_D03G0369
- evm.TU.Gh_A10G2094
- evm.TU.Gh_D07G1628
- evm.TU.Gh_A09G0905
- evm.TU.Gh_D10G0954
- evm.TU.Gh_A05G2565
- evm.TU.Gh_D04G0066
- evm.TU.Gh_D13G1345
- evm.TU.Gh_D11G2623
- evm.TU.Gh_A04G0473
- evm.TU.Gh_A10G1684
- evm.TU.Gh_D05G0987
- evm.TU.Gh_D04G1644
- evm.TU.Gh_A04G1390
- evm.TU.Gh_D09G1216
- evm.TU.Gh_A12G1051
- evm.TU.Gh_D13G0271
- evm.TU.Gh_D02G1960
- evm.TU.Gh_D10G0836
- evm.TU.Gh_A11G2428
- evm.TU.Gh_D05G0356
- evm.TU.Gh_A13G1630
- evm.TU.Gh_D13G1622
- evm.TU.Gh_D01G0146
- evm.TU.Gh_D11G1775
- evm.TU.Gh_D05G3937
- evm.TU.Gh_A09G1588
- evm.TU.Gh_D13G1869
- evm.TU.Gh_D06G1899
- evm.TU.Gh_D01G1587
- evm.TU.Gh_A08G0947
- evm.TU.Gh_D01G2018
- evm.TU.Gh_A03G0173
- evm.TU.Gh_D12G0969
- evm.TU.Gh_D09G0930
- evm.TU.Gh_D05G0973
- evm.TU.Gh_D08G0396
- evm.TU.Gh_D03G0828
- evm.TU.Gh_D01G0743
- evm.TU.Gh_D13G2073
- evm.TU.Gh_D10G1507
- evm.TU.Gh_A09G0437
- evm.TU.Gh_A09G1339
- evm.TU.Gh_D11G3507
- evm.TU.Gh_A05G3542
- evm.TU.Gh_A08G2540
- evm.TU.Gh_D05G2647
- evm.TU.Gh_A13G2207
- evm.TU.Gh_D01G2113
- evm.TU.Gh_A13G1726
- evm.TU.Gh_A13G2167
- evm.TU.Gh_D01G2191
- evm.TU.Gh_D06G0464
- evm.TU.Gh_D09G1236
- evm.TU.Gh_A08G1828
- evm.TU.Gh_A06G1530
- evm.TU.Gh_D09G1296
- evm.TU.Gh_D05G2078
- evm.TU.Gh_D11G0069
- evm.TU.Gh_A02G0386
- evm.TU.Gh_D01G1244
- evm.TU.Gh_A08G2179
- evm.TU.Gh_A07G0256
- evm.TU.Gh_D09G0449
- evm.TU.Gh_D08G0031
- evm.TU.Gh_D02G0789
- evm.TU.Gh_A05G3047
- evm.TU.Gh_D05G1461
- evm.TU.Gh_D13G0182
- evm.TU.Gh_A13G0842
- evm.TU.Gh_D09G0549
- evm.TU.Gh_D07G1609
- evm.TU.Gh_D02G0926
- evm.TU.Gh_A05G2130
- evm.TU.Gh_A03G0560
- evm.TU.Gh_D01G1604
- evm.TU.Gh_A10G1311
- evm.TU.Gh_A07G0215
- evm.TU.Gh_D05G1005
- evm.TU.Gh_D05G2479
- evm.TU.Gh_A12G2525
- evm.TU.Gh_D06G0008
- evm.TU.Gh_A13G1400
- evm.TU.Gh_D04G0006
- evm.TU.Gh_A08G0681
- evm.TU.Gh_D05G3535
- evm.TU.Gh_A07G1698
- evm.TU.Gh_A05G1034
- evm.TU.Gh_D13G1712
- evm.TU.Gh_A13G0688
- evm.TU.Gh_A05G2884
- evm.TU.Gh_D11G3486
- evm.TU.Gh_D13G1714
- evm.TU.Gh_A06G1523
- evm.TU.Gh_D12G0134
- evm.TU.Gh_D01G2174
- evm.TU.Gh_A05G0409
- evm.TU.Gh_D08G2406
- evm.TU.Gh_A09G2224
- evm.TU.Gh_A13G0924
- evm.TU.Gh_A10G1332
- evm.TU.Gh_D01G2354
- evm.TU.Gh_D07G2339
- evm.TU.Gh_D03G0814
- evm.TU.Gh_A11G1460
- evm.TU.Gh_A12G0254
- evm.TU.Gh_D04G1305
- evm.TU.Gh_D10G2366
- evm.TU.Gh_D05G1453
- evm.TU.Gh_A06G1283
- evm.TU.Gh_D09G1920
- evm.TU.Gh_D04G1238
- evm.TU.Gh_A05G1282
- evm.TU.Gh_A09G0922
- evm.TU.Gh_A13G1239
- evm.TU.Gh_D07G0468
- evm.TU.Gh_A06G2052
- evm.TU.Gh_D10G1142
- evm.TU.Gh_Sca086322G01
- evm.TU.Gh_D08G1490
- evm.TU.Gh_D06G2271
- evm.TU.Gh_D09G1062
- evm.TU.Gh_D06G2299
- evm.TU.Gh_D03G1643
- evm.TU.Gh_D11G1394
- evm.TU.Gh_D13G2177
- evm.TU.Gh_A05G3650
- evm.TU.Gh_D11G1607
- evm.TU.Gh_D05G1174
- evm.TU.Gh_D07G0850
- evm.TU.Gh_A08G1037
- evm.TU.Gh_A05G3997
- evm.TU.Gh_D07G0271
- evm.TU.Gh_A08G0377
- evm.TU.Gh_A10G2222
- evm.TU.Gh_A01G1790
- evm.TU.Gh_A09G1280
- evm.TU.Gh_A13G1334
- evm.TU.Gh_A12G0933
- evm.TU.Gh_A07G0648
- evm.TU.Gh_A09G2303
- evm.TU.Gh_D11G1759
- evm.TU.Gh_A08G1779
- evm.TU.Gh_D09G1855
- evm.TU.Gh_A05G2165
- evm.TU.Gh_A11G1986
- evm.TU.Gh_A07G1723
- evm.TU.Gh_D07G1281
- evm.TU.Gh_D07G2217
- evm.TU.Gh_D01G1826
- evm.TU.Gh_A05G1987
- evm.TU.Gh_A05G1071
- evm.TU.Gh_A11G0640
- evm.TU.Gh_D05G1291
- evm.TU.Gh_D11G0869
- evm.TU.Gh_D13G0461
- evm.TU.Gh_A11G0223
- evm.TU.Gh_A02G1756
- evm.TU.Gh_A11G2366
- evm.TU.Gh_D11G2059
- evm.TU.Gh_D03G1660
- evm.TU.Gh_A05G2129
- evm.TU.Gh_D05G3117
- evm.TU.Gh_A11G2438
- evm.TU.Gh_D11G0638
- evm.TU.Gh_A11G1915
- evm.TU.Gh_A08G0733
- evm.TU.Gh_A01G0077
- evm.TU.Gh_D09G1095
- evm.TU.Gh_D12G1227
- evm.TU.Gh_D06G1613
- evm.TU.Gh_D13G1428
- evm.TU.Gh_D04G0694
- evm.TU.Gh_D13G1172
- evm.TU.Gh_D09G0899
- evm.TU.Gh_D07G2278
- evm.TU.Gh_D08G1311
- evm.TU.Gh_D08G0174
- evm.TU.Gh_A02G1729
- evm.TU.Gh_D01G1320
- evm.TU.Gh_A08G1028
- evm.TU.Gh_A07G0985
- evm.TU.Gh_A01G0820
- evm.TU.Gh_A09G0299
- evm.TU.Gh_A09G0876
- evm.TU.Gh_D01G1938
- evm.TU.Gh_A03G2126
- evm.TU.Gh_D05G1515
- evm.TU.Gh_D13G1102
- evm.TU.Gh_A13G1665
- evm.TU.Gh_D06G0647
- evm.TU.Gh_A12G2394
- evm.TU.Gh_D04G1711
- evm.TU.Gh_A06G0125
- evm.TU.Gh_D11G0624
- evm.TU.Gh_A07G1496
- evm.TU.Gh_A11G2430
- evm.TU.Gh_A02G1249
- evm.TU.Gh_A09G1797
- evm.TU.Gh_A01G1786
- evm.TU.Gh_A08G2481
- evm.TU.Gh_A03G1386
- evm.TU.Gh_A13G0846
- evm.TU.Gh_A10G1157
- evm.TU.Gh_A07G2231
- evm.TU.Gh_A07G1453
- evm.TU.Gh_A06G0877
- evm.TU.Gh_D02G0834
- evm.TU.Gh_D04G1157
- evm.TU.Gh_D13G0444
- evm.TU.Gh_A11G0344
- evm.TU.Gh_A01G0932
- evm.TU.Gh_D04G0390
- evm.TU.Gh_A08G0876
- evm.TU.Gh_D13G0664
- evm.TU.Gh_D03G1205
- evm.TU.Gh_D11G1051
- evm.TU.Gh_D10G0820
- evm.TU.Gh_A09G1796
- evm.TU.Gh_D03G0717
- evm.TU.Gh_A02G0852
- evm.TU.Gh_A01G1296
- evm.TU.Gh_A05G3905
- evm.TU.Gh_A03G0323
- evm.TU.Gh_Sca005242G01
- evm.TU.Gh_A08G1294
- evm.TU.Gh_A11G2330
- evm.TU.Gh_A13G1949
- evm.TU.Gh_D04G0056
- evm.TU.Gh_D12G1628
- evm.TU.Gh_D10G1707
- evm.TU.Gh_A01G0027
- evm.TU.Gh_D09G0022
- evm.TU.Gh_D12G1662
- evm.TU.Gh_D08G0032
- evm.TU.Gh_D01G0077
- evm.TU.Gh_A01G1636
- evm.TU.Gh_D11G1197
- evm.TU.Gh_D05G2420
- evm.TU.Gh_D10G0767
- evm.TU.Gh_A05G0015
- evm.TU.Gh_D01G2220
- evm.TU.Gh_D02G0830
- evm.TU.Gh_D03G1819
- evm.TU.Gh_A01G1362
- evm.TU.Gh_A12G2491
- evm.TU.Gh_D13G0178
- evm.TU.Gh_D03G1255
- evm.TU.Gh_A13G0483
- evm.TU.Gh_A08G0698
- evm.TU.Gh_D06G2376
- evm.TU.Gh_A01G0266
- evm.TU.Gh_D03G1150
- evm.TU.Gh_D12G0135
- evm.TU.Gh_A11G0540
- evm.TU.Gh_A08G2089
- evm.TU.Gh_D05G1004
- evm.TU.Gh_A05G1121
- evm.TU.Gh_D12G1413
- evm.TU.Gh_A05G2127
- evm.TU.Gh_A06G1747
- evm.TU.Gh_A12G0152
- evm.TU.Gh_D13G0752
- evm.TU.Gh_D09G0302
- evm.TU.Gh_D08G0803
- evm.TU.Gh_A01G1392
- evm.TU.Gh_D11G2682
- evm.TU.Gh_D12G1305
- evm.TU.Gh_D12G2228
- evm.TU.Gh_A10G1691
- evm.TU.Gh_D12G0787
- evm.TU.Gh_D11G2685
- evm.TU.Gh_D06G0286
- evm.TU.Gh_D05G2277
- evm.TU.Gh_D11G0139
- evm.TU.Gh_A09G2430
- evm.TU.Gh_D11G0966
- evm.TU.Gh_A02G0781
- evm.TU.Gh_D09G1687
- evm.TU.Gh_D12G1304
- evm.TU.Gh_A13G0376
- evm.TU.Gh_D05G1658
- evm.TU.Gh_A03G1351
- evm.TU.Gh_A08G1902
- evm.TU.Gh_D09G1943
- evm.TU.Gh_A05G3050
- evm.TU.Gh_A07G1595
- evm.TU.Gh_D07G0729
- evm.TU.Gh_A01G1853
- evm.TU.Gh_A01G2024
- evm.TU.Gh_A12G0415
- evm.TU.Gh_D11G1617
- evm.TU.Gh_D07G1512
- evm.TU.Gh_A12G1640
- evm.TU.Gh_A07G1404
- evm.TU.Gh_A07G1065
- evm.TU.Gh_D05G3525
- evm.TU.Gh_A13G1541
- evm.TU.Gh_A13G2206
- evm.TU.Gh_D11G2472
- evm.TU.Gh_A03G0461
- evm.TU.Gh_A05G3550
- evm.TU.Gh_D06G0701
- evm.TU.Gh_A11G0401
- evm.TU.Gh_D06G2291
- evm.TU.Gh_A04G0648
- evm.TU.Gh_A02G0758
- evm.TU.Gh_D04G0219
- evm.TU.Gh_A04G0111
- evm.TU.Gh_A10G1642
- evm.TU.Gh_D09G1755
- evm.TU.Gh_D06G1607
- evm.TU.Gh_D12G0422
- evm.TU.Gh_D05G0365
- evm.TU.Gh_A04G0537
- evm.TU.Gh_D07G0699
- evm.TU.Gh_D01G0939
- evm.TU.Gh_D01G0277
- evm.TU.Gh_D04G0645
- evm.TU.Gh_A10G1540
- evm.TU.Gh_A05G0962
- evm.TU.Gh_A10G0141
- evm.TU.Gh_D01G1720
- evm.TU.Gh_A04G0173
- evm.TU.Gh_D08G0162
- evm.TU.Gh_D11G3210
- evm.TU.Gh_D12G2219
- evm.TU.Gh_D05G1202
- evm.TU.Gh_D08G2389
- evm.TU.Gh_D02G2150
- evm.TU.Gh_A05G3226
- evm.TU.Gh_A06G0756
- evm.TU.Gh_D05G2019
- evm.TU.Gh_A05G3216
- evm.TU.Gh_D06G2155
- evm.TU.Gh_D09G0438
- evm.TU.Gh_D02G0584
- evm.TU.Gh_D03G1261
- evm.TU.Gh_A07G2047
- evm.TU.Gh_D05G1855
- evm.TU.Gh_D10G1787
- evm.TU.Gh_D04G0738
- evm.TU.Gh_D04G0058
- evm.TU.Gh_A02G0520
- evm.TU.Gh_A05G0295
- evm.TU.Gh_D12G1211
- evm.TU.Gh_A05G1286
- evm.TU.Gh_Sca004902G01
- evm.TU.Gh_D09G2484
- evm.TU.Gh_D12G0164
- evm.TU.Gh_A04G0521
- evm.TU.Gh_A13G2031
- evm.TU.Gh_A07G1771
- evm.TU.Gh_A12G2729
- evm.TU.Gh_A02G0527
- evm.TU.Gh_A12G1808
- evm.TU.Gh_D02G1202
- evm.TU.Gh_A10G1521
- evm.TU.Gh_A11G1247
- evm.TU.Gh_D06G1965
- evm.TU.Gh_D10G0720
- evm.TU.Gh_D07G1466
- evm.TU.Gh_A05G3580
- evm.TU.Gh_A12G2502
- evm.TU.Gh_D08G2106
- evm.TU.Gh_A07G2053
- evm.TU.Gh_A05G0066
- evm.TU.Gh_A08G0460
- evm.TU.Gh_A05G0968
- evm.TU.Gh_A04G0852
- evm.TU.Gh_A07G0832
- evm.TU.Gh_D05G2718
- evm.TU.Gh_D11G1155
- evm.TU.Gh_A07G0364
- evm.TU.Gh_A08G2162
- evm.TU.Gh_D01G1473
- evm.TU.Gh_A03G1795
- evm.TU.Gh_D11G2237
- evm.TU.Gh_A01G0900
- evm.TU.Gh_Sca004822G04
- evm.TU.Gh_A05G0479
- evm.TU.Gh_D05G2566
- evm.TU.Gh_D01G2097
- evm.TU.Gh_A04G0528
- evm.TU.Gh_D08G1275
- evm.TU.Gh_A13G1934
- evm.TU.Gh_D13G2120
- evm.TU.Gh_A08G0517
- evm.TU.Gh_D10G2120
- evm.TU.Gh_A08G0219
- evm.TU.Gh_D05G1947
- evm.TU.Gh_A08G1827
- evm.TU.Gh_A07G1480
- evm.TU.Gh_A06G0478
- evm.TU.Gh_D05G1684
- evm.TU.Gh_D03G0931
- evm.TU.Gh_D04G1817
- evm.TU.Gh_A06G1385
- evm.TU.Gh_D13G0165
- evm.TU.Gh_D11G3356
- evm.TU.Gh_D08G1603
- evm.TU.Gh_D08G0299
- evm.TU.Gh_D09G1692
- evm.TU.Gh_D02G2228
- evm.TU.Gh_D10G1996
- evm.TU.Gh_A09G1206
- evm.TU.Gh_A05G0885
- evm.TU.Gh_D05G1246
- evm.TU.Gh_A07G0464
- evm.TU.Gh_A05G2638
- evm.TU.Gh_A02G0096
- evm.TU.Gh_D02G1055
- evm.TU.Gh_D09G0366
- evm.TU.Gh_A07G1793
- evm.TU.Gh_A13G1506
- evm.TU.Gh_D01G1968
- evm.TU.Gh_A04G1489
- evm.TU.Gh_A10G0812
- evm.TU.Gh_D07G1224
- evm.TU.Gh_D11G0520
- evm.TU.Gh_D09G1661
- evm.TU.Gh_D12G0427
- evm.TU.Gh_A08G0823
- evm.TU.Gh_A05G1566
- evm.TU.Gh_D11G0752
- evm.TU.Gh_A13G0932
- evm.TU.Gh_A05G0702
- evm.TU.Gh_A05G3696
- evm.TU.Gh_A02G0189
- evm.TU.Gh_A08G2368
- evm.TU.Gh_A13G0159
- evm.TU.Gh_D09G0547
- evm.TU.Gh_A01G0672
- evm.TU.Gh_A08G2093
- evm.TU.Gh_D09G1022
- evm.TU.Gh_A07G0510
- evm.TU.Gh_A11G1456
- evm.TU.Gh_A12G1938
- evm.TU.Gh_A09G0955
- evm.TU.Gh_D03G1771
- evm.TU.Gh_D12G0165
- evm.TU.Gh_D12G0410
- evm.TU.Gh_D07G0105
- evm.TU.Gh_A03G1492
- evm.TU.Gh_A01G0579
- evm.TU.Gh_D07G1428
- evm.TU.Gh_A09G1582
- evm.TU.Gh_A01G2156
- evm.TU.Gh_D08G0581
- evm.TU.Gh_A09G0431
- evm.TU.Gh_A10G1097
- evm.TU.Gh_D11G0184
- evm.TU.Gh_A10G1595
- evm.TU.Gh_D03G1246
- evm.TU.Gh_D07G1522
- evm.TU.Gh_D09G0948
- evm.TU.Gh_A07G1471
- evm.TU.Gh_D01G0733
- evm.TU.Gh_Sca005321G01
- evm.TU.Gh_D02G1656
- evm.TU.Gh_D13G1883
- evm.TU.Gh_A03G1761
- evm.TU.Gh_A13G1531
- evm.TU.Gh_D10G1772
- evm.TU.Gh_A02G1728
- evm.TU.Gh_A05G1526
- evm.TU.Gh_A05G0988
- evm.TU.Gh_D06G1437
- evm.TU.Gh_D03G1351
- evm.TU.Gh_A11G3298
- evm.TU.Gh_D05G2937
- evm.TU.Gh_D02G2330
- evm.TU.Gh_A11G1656
- evm.TU.Gh_D02G0810
- evm.TU.Gh_A09G1744
- evm.TU.Gh_D10G0674
- evm.TU.Gh_A10G0979
- evm.TU.Gh_D13G1659
- evm.TU.Gh_A08G0684
- evm.TU.Gh_D08G0360
- evm.TU.Gh_A11G3267
- evm.TU.Gh_A03G2176
- evm.TU.Gh_A07G1315
- evm.TU.Gh_D01G0692
- evm.TU.Gh_D10G0046
- evm.TU.Gh_D05G0593
- evm.TU.Gh_D11G1409
- evm.TU.Gh_D10G0872
- evm.TU.Gh_D02G0097
- evm.TU.Gh_D07G0580
- evm.TU.Gh_D13G2299
- evm.TU.Gh_A04G1206
- evm.TU.Gh_A12G0197
- evm.TU.Gh_A08G1813
- evm.TU.Gh_A11G2172
- evm.TU.Gh_A12G1278

Cell type: Fiber cells, ovule
